Pathway figure: Normal copper metabolism
Paper: Copper homeostasis and neurodegenerative diseases. Yuanyuan Wang, et al. Neural Regen Res. 2025 Nov;20(11). PMC11881714, F2
Candidate Homo sapiens genes, from OCR of the figure and alias matching: CP, ATP7B, ATP7A, ATOX1, COX17, COX11, CCS, SOD1

Caption: Normal copper metabolism.Cu is primarily absorbed in the small intestine and enters hepatocytes through the transporter CTR1. Excess Cu is stored in the liver by MT, while surplus Cu is released into the bloodstream with the mediation of ATP7B. In the blood, Cu binds to ceruloplasmin and is transported to the brain. Cu crosses the BBB via the action of CTR1 and is released into the brain parenchyma by ATP7A. Inside neurons and glial cells, STEAP converts Cu²⁺ to Cu¹⁺, which then enters the cells through the mediation of CTR1 and DMT1. Most Cu¹⁺ is either delivered to ATP7A/B located on the TGN or transferred to the nucleus, facilitated by ATOX1. In the nucleus, the Cu chaperone protein CCS delivers Cu to SOD1, which breaks down superoxide radicals into hydrogen peroxide (H₂O₂). Additionally, Cu participates in mitochondrial respiratory chains and redox pathways by binding to CCO. COX17 binds Cu and transfers it to SCO1 or COX11, enabling Cu to be transferred to CCO. Finally, excessive Cu is expelled through ATP7A/B and can be released into the CSF or transported to the choroid plexus epithelial cells via DMT1 and CTR1. Alternatively, it can be transported back into the bloodstream by ATP7A. Created with Microsoft Office 2016. ATOX1: Antioxidant protein 1; ATP7A: Cu -transporting ATPase 1; ATP7B: ATPase Cu-transporting beta; BBB: blood–brain barrier; BCB: blood–cerebrospinal fluid barrier; CCO: cytochrome oxidase; CCS: Cu chaperone for superoxide dismutase; COX11: cytochrome c oxidase assembly protein COX11; COX17: cytochrome c oxidase Cu chaperone COX17; CP: ceruloplasmin; CSF: cerebrospinal fluid; CTR1: Cu transporter 1; Cu: copper; DMT1: divalent metal transporter 1; H2O2: hydrogen peroxide; MT: metallothionein; SCO1: synthesis of cytochrome c oxidase 1; SOD1: Cu/Zn superoxide dismutase; STEAP: six-segment transmembrane epithelial antigen of prostate; TGN: trans-Golgi network
